Pathway figure: Gut Microbiota for Esophageal Cancer: Role in Carcinogenesis and Clinical Implications
Paper: Gut Microbiota for Esophageal Cancer: Role in Carcinogenesis and Clinical Implications. Jianfeng Zhou, et al. Front Oncol. 2021;11:717242. PMC8558403, F2
Automatic matches of the figure's words to Homo sapiens gene names (unchecked): TLR4, CCL4, CCL2

Caption: Microbial component mechanism involved in the pathogenesis of EC. Bacterial constituents, such as bacterial cell wall components (mainly LPS) and DNA, may stimulate the receptors on the epithelium (such as TLR4) and activate the NF-kappa B pathway associated with carcinogenesis.
